Left side:
- asiatic acid 28-O-beta-D-glucoside [2α,3β,23α-trihydroxyurs-12-en-28-oic acid 28-O-β-D-glucopyranoside]: CHEBI:67952; formula C36H58O10, charge 0; SMILES C[C@H]1[C@H](C)CC[C@]2(C(=O)O[C@@H]3O[C@H](CO)[C@@H](O)[C@H](O)[C@H]3O)CC[C@]3(C)C(=CC[C@@H]4[C@@]5(C)C[C@@H](O)[C@H](O)[C@@](C)(CO)[C@@H]5CC[C@]43C)[C@H]12
- UDP-alpha-D-glucose [UDP-α-D-glucose(2−)]: CHEBI:58885; formula C15H22N2O17P2, charge -2; SMILES O=c1ccn([C@@H]2O[C@H](COP(=O)([O-])OP(=O)([O-])O[C@H]3O[C@H](CO)[C@@H](O)[C@H](O)[C@H]3O)[C@@H](O)[C@H]2O)c(=O)[nH]1
Right side:
- asiatic acid 28-O-[beta-D-glucosyl-(1->6)-beta-D-glucoside] [2α,3β,23α-trihydroxyurs-12-en-28-oic acid 28-O-[β-D-glucosyl-(1→6)-β-D-glucoside]]: CHEBI:234052; formula C42H68O15, charge 0; SMILES C[C@H]1[C@H](C)CC[C@]2(C(=O)O[C@@H]3O[C@H](CO[C@@H]4O[C@H](CO)[C@@H](O)[C@H](O)[C@H]4O)[C@@H](O)[C@H](O)[C@H]3O)CC[C@]3(C)C(=CC[C@@H]4[C@@]5(C)C[C@@H](O)[C@H](O)[C@@](C)(CO)[C@@H]5CC[C@]43C)[C@H]12
- UDP [UDP(3−)]: CHEBI:58223; formula C9H11N2O12P2, charge -3; SMILES O=c1ccn([C@@H]2O[C@H](COP(=O)([O-])OP(=O)([O-])[O-])[C@@H](O)[C@H]2O)c(=O)[nH]1
- H(+) [hydron]: CHEBI:15378; formula H, charge 1; SMILES [H+]
Reaction SMILES (left to right): [H][C@]12C/C=C3\[C@@](C)(CC[C@@]4(C(=O)O[C@@H]5O[C@H](CO)[C@@H](O)[C@H](O)[C@H]5O)CC[C@@H](C)[C@H](C)[C@@]34[H])[C@]1(C)CC[C@]1([H])[C@]2(C)C[C@@H](O)[C@H](O)[C@@]1(C)CO.O=C1C=CN([C@@H]2O[C@H](COP(=O)([O-])OP(=O)([O-])O[C@H]3O[C@H](CO)[C@@H](O)[C@H](O)[C@H]3O)[C@@H](O)[C@H]2O)C(=O)N1>>[H][C@]12CC=C3[C@@](C)(CC[C@@]4(C(=O)O[C@@H]5O[C@H](CO[C@@H]6O[C@H](CO)[C@@H](O)[C@H](O)[C@H]6O)[C@@H](O)[C@H](O)[C@H]5O)CC[C@@H](C)[C@H](C)[C@@]34[H])[C@]1(C)CC[C@]1([H])[C@]2(C)C[C@@H](O)[C@H](O)[C@@]1(C)CO.O=C1C=CN([C@@H]2O[C@H](COP(=O)([O-])OP(=O)([O-])[O-])[C@@H](O)[C@H]2O)C(=O)N1.[H+]
Status: approved, chemically balanced.

Literature: PMID:40215734

These participants make up RHEA:84947: asiatic acid 28-O-beta-D-glucoside + UDP-alpha-D-glucose = asiatic acid 28-O-[beta-D-glucosyl-(1->6)-beta-D-glucoside] + UDP + H(+)
